Molecular Signature of Neuroinflammation Induced in Cytokine-Stimulated Human Cortical Spheroids
Molecular Signature of Neuroinflammation Induced in Cytokine-Stimulated Human Cortical Spheroids. Kim M. A. De Kleijn, et al. Biomedicines. 2022 May;10(5):1025. PMC9138619, F2a

Molecular landscapes of the proteins encoded by the differentially expressed genes (DEGs) from the three core KEGG pathways (“Cytokine-cytokine receptor signaling”, “TNF signaling” and “NFκB signaling”) following TNFα stimulation of human cortical spheroids for (A) 4 h, (B) 12 h and (C) 36 h. Protein functions and interactions were deduced based on information obtained from UniprotKB (https://www.uniprot.org/; accessed on 1 January 2022) and Genecards (https://www.genecards.org; accessed on 15 January 2022). A detailed description of the protein-protein interactions occurring in these molecular landscapes can be found in . Rectangularly framed protein: membrane-bound receptor; protein in green or red (rounded) rectangle frame: encoded by an up- or downregulated DEG, respectively; protein in dark-gray-filled (rounded) rectangle: encoded by a core KEGG pathway DEG; protein in light-gray-filled (rounded) rectangle: encoded by a DEG not in the core KEGG pathways; protein in white-filled (rounded) rectangle: not encoded by a DEG. Black arrows: stimulation or induction; inhibition arcs: inhibition; dotted arrows: translocation; fading arrow: enzymatic conversion; cl: cleavage.

Possible Homo sapiens genes, matched automatically to the figure's text: SNRPG, TNF, LTB, MAPK14, NGF, BLNK, LTA, LYN, LTBR, NFATC1, NFATC2, NFATC3, NFATC4, NFAT5, TRAF2, TANK, NOD2, BTK, TNFSF4, BCL10, TNFSF14, CUX1, CYTIP, CRTAP, RPS6KA3, CRLS1, EDA, ADRA1D, ATP2A2, RELA, CDK9, IKBKE, BCL3, REL, SLC27A5, BMP2, MAPK9, MAPK8, MAPK10, MAP2K3, MAP2K4, MAP2K5, MAP2K6, MAP2K7, MAP2K1, MAP2K2, AN, UHMK1, SMAD1, SMAD4, SMAD5, SMAD6, SMAD7, SMAD9, SMAD2, SMAD3, ATP8A2, CXCR3, PRKAR1A, PRKAR1B, PRKAR2A, PRKAR2B, PRKACA, PRKACB, PRKACG, HSPG2, PLCE1, PLCZ1, PLCB1, PLCB2, PLCB3, PLCB4, PLCD1, PLCD3, PLCD4, PLCG1, PLCG2, IRF1, OSR1, CXCL10, CXCL2, CXCL11, CXCR2, EPHB2, MAPK1, MAPK3, CCL2, COL4A1, COL4A2, COL4A3, COL4A4, COL4A5, COL4A6, CORT, CCR2, CCR3, PRRT2, PRKCA, PRKCB, PRKCD, PRKCE, PRKCG, PRKCH, PRKCI, PRKCQ, PRKCZ, PRKD3, CCL20, C1QTNF3, EIF2AK3, AKT1, AKT2, AKT3, OSM, CCM2, KRAS, HRAS, NRAS, ZHX2, ARAF, BRAF, RAF1, SELE, LORICRIN, LOXL2, CARD16, CSF2, TNFRSF10C, VEGFC, OPRK1, UBXN11, FLT4, ARID1A, LAMC2, NOTCH1, NOTCH2, NOTCH3, NOTCH4, ATP5F1A, JAK1, JAK2, JAK3, TYK2, CTNNBL1, EPOR, PLAU, LIFR, MMP1, MMP2, MMP3, MMP7, MMP8, MMP9, MMP10, MMP11, MMP12, MMP13, MMP14, MMP15, MMP16, MMP17, MMP19, MMP20, MMP21, MMP23B, MMP24, MMP25, MMP26, MMP27, MMP28, FXYD1, PLG, CISH, LIF, TH, PTPRF, OSTN, CAST, POLR1G, ERC2, ROBO1, SAA1, SAA2, SAA4, FAS, FASN, RPL27A, TNFSF15, FANCB
